Reaction: H+ + NADPH + 3-Methyl-2-oxopentanoate <-> NADP+ + 2-Hydroxy-3-methyl-n-valerate (SABIO-RK)

Escherichia coli: 2-dehydropantoate 2-reductase (EC 1.1.1.169), panE (P0A9J4). Source: Substrate specificity and kinetic isotope effect analysis of the Eschericia coli ketopantoate reductase (PMID 14503879).
  - 3-Methyl-2-oxopentanoate + H+ + NADPH => NADP+ + 2-Hydroxy-3-methyl-n-valerate; rate law Michaelis-Menten; pH 7.5, 25 °C; concentration(NADPH) 0.0002 M, Vmax 1.15e-05 ± 3.333e-07 mol s^-1 g^-1, Km(3-Methyl-2-oxopentanoate) 0.0038 ± 0.0004 M, concentration(3-Methyl-2-oxopentanoate) 0.001 M, Vmax/Km(3-Methyl-2-oxopentanoate) 0.003 l g^-1 s^-1